# RNF8
Type: protein
Organism: Homo sapiens
Identifier: O76064
Protein name: E3 ubiquitin-protein ligase RNF8

Targets:
RNF8 up-regulates DNA_repair (phenotype) (indirect). PMID 31225475
RNF8 up-regulates RAD18 by binding. PMID 19396164
RNF8 up-regulates UBE2N by binding. PMID 18678647
RNF8 stabilizes ACD by polyubiquitination at Lys147. PMID 22101936
RNF8 down-regulates H1-2 by polyubiquitination. PMID 30517763
RNF8 stabilizes BCL10 by ubiquitination. PMID 24732096
RNF8 up-regulates the activity of BLM by ubiquitination. PMID 23708797
RNF8 up-regulates H2AC11 by ubiquitination. PMID 20551964
RNF8 up-regulates H2AX by ubiquitination. PMID 18001824
RNF8 up-regulates Histone H2A (protein family) by ubiquitination. PMID 20551964
RNF8 up-regulates the activity of L3MBTL2 by ubiquitination. PMID 31225475
RNF8 up-regulates the activity of TPP1 by ubiquitination. PMID 22101936
RNF8 up-regulates the activity of XRN2 by ubiquitination. PMID 37697435